Target: RNF207
Organism: Homo sapiens
Identifier: Q6ZRF8
Protein name: RING finger protein 207

Regulation collected from pathway and interaction resources:
1. BIRC6+RPS27A complex activates RNF207 [SIGNOR; PMID 34199813]
2. BIRC6+UBA52 complex activates RNF207 [SIGNOR; PMID 34199813]
3. BIRC6+UBB complex activates RNF207 [SIGNOR; PMID 34199813]
4. BIRC6+UBC complex activates RNF207 [SIGNOR; PMID 34199813]
5. RPS27A+UBE2A complex activates RNF207 [SIGNOR; PMID 34199813]
6. RPS27A+UBE2B complex activates RNF207 [SIGNOR; PMID 34199813]
7. RPS27A+UBE2C complex activates RNF207 [SIGNOR; PMID 34199813]
8. RPS27A+UBE2D1 complex activates RNF207 [SIGNOR; PMID 34199813]
9. RPS27A+UBE2D2 complex activates RNF207 [SIGNOR; PMID 34199813]
10. RPS27A+UBE2D3 complex activates RNF207 [SIGNOR; PMID 34199813]
11. RPS27A+UBE2D4 complex activates RNF207 [SIGNOR; PMID 34199813]
12. RPS27A+UBE2E1 complex activates RNF207 [SIGNOR; PMID 34199813]
13. RPS27A+UBE2E2 complex activates RNF207 [SIGNOR; PMID 34199813]
14. RPS27A+UBE2E3 complex activates RNF207 [SIGNOR; PMID 34199813]
15. RPS27A+UBE2G1 complex activates RNF207 [SIGNOR; PMID 34199813]
16. RPS27A+UBE2G2 complex activates RNF207 [SIGNOR; PMID 34199813]
17. RPS27A+UBE2H complex activates RNF207 [SIGNOR; PMID 34199813]
18. RPS27A+UBE2I complex activates RNF207 [SIGNOR; PMID 34199813]
19. RPS27A+UBE2J1 complex activates RNF207 [SIGNOR; PMID 34199813]
20. RPS27A+UBE2J2 complex activates RNF207 [SIGNOR; PMID 34199813]
21. RPS27A+UBE2K complex activates RNF207 [SIGNOR; PMID 34199813]
22. RPS27A+UBE2L3 complex activates RNF207 [SIGNOR; PMID 34199813]
23. RPS27A+UBE2L5 complex activates RNF207 [SIGNOR; PMID 34199813]
24. RPS27A+UBE2L6 complex activates RNF207 [SIGNOR; PMID 34199813]
25. RPS27A+UBE2M complex activates RNF207 [SIGNOR; PMID 34199813]
26. RPS27A+UBE2N complex activates RNF207 [SIGNOR; PMID 34199813]
27. RPS27A+UBE2NL complex activates RNF207 [SIGNOR; PMID 34199813]
28. RPS27A+UBE2Q1 complex activates RNF207 [SIGNOR; PMID 34199813]
29. RPS27A+UBE2Q2 complex activates RNF207 [SIGNOR; PMID 34199813]
30. RPS27A+UBE2R2 complex activates RNF207 [SIGNOR; PMID 34199813]
31. RPS27A+UBE2S complex activates RNF207 [SIGNOR; PMID 34199813]
32. RPS27A+UBE2T complex activates RNF207 [SIGNOR; PMID 34199813]
33. RPS27A+UBE2U complex activates RNF207 [SIGNOR; PMID 34199813]
34. RPS27A+UBE2V1 complex activates RNF207 [SIGNOR; PMID 34199813]
35. RPS27A+UBE2V2 complex activates RNF207 [SIGNOR; PMID 34199813]
36. RPS27A+UBE2W complex activates RNF207 [SIGNOR; PMID 34199813]
37. RPS27A+UBE2Z complex activates RNF207 [SIGNOR; PMID 34199813]
38. UBA52+UBE2A complex activates RNF207 [SIGNOR; PMID 34199813]
39. UBA52+UBE2B complex activates RNF207 [SIGNOR; PMID 34199813]
40. UBA52+UBE2C complex activates RNF207 [SIGNOR; PMID 34199813]
41. UBA52+UBE2D1 complex activates RNF207 [SIGNOR; PMID 34199813]
42. UBA52+UBE2D2 complex activates RNF207 [SIGNOR; PMID 34199813]
43. UBA52+UBE2D3 complex activates RNF207 [SIGNOR; PMID 34199813]
44. UBA52+UBE2D4 complex activates RNF207 [SIGNOR; PMID 34199813]
45. UBA52+UBE2E1 complex activates RNF207 [SIGNOR; PMID 34199813]
46. UBA52+UBE2E2 complex activates RNF207 [SIGNOR; PMID 34199813]
47. UBA52+UBE2E3 complex activates RNF207 [SIGNOR; PMID 34199813]
48. UBA52+UBE2G1 complex activates RNF207 [SIGNOR; PMID 34199813]
49. UBA52+UBE2G2 complex activates RNF207 [SIGNOR; PMID 34199813]
50. UBA52+UBE2H complex activates RNF207 [SIGNOR; PMID 34199813]
51. UBA52+UBE2I complex activates RNF207 [SIGNOR; PMID 34199813]
52. UBA52+UBE2J1 complex activates RNF207 [SIGNOR; PMID 34199813]
53. UBA52+UBE2J2 complex activates RNF207 [SIGNOR; PMID 34199813]
54. UBA52+UBE2K complex activates RNF207 [SIGNOR; PMID 34199813]
55. UBA52+UBE2L3 complex activates RNF207 [SIGNOR; PMID 34199813]
56. UBA52+UBE2L5 complex activates RNF207 [SIGNOR; PMID 34199813]
57. UBA52+UBE2L6 complex activates RNF207 [SIGNOR; PMID 34199813]
58. UBA52+UBE2M complex activates RNF207 [SIGNOR; PMID 34199813]
59. UBA52+UBE2N complex activates RNF207 [SIGNOR; PMID 34199813]
60. UBA52+UBE2NL complex activates RNF207 [SIGNOR; PMID 34199813]
61. UBA52+UBE2Q1 complex activates RNF207 [SIGNOR; PMID 34199813]
62. UBA52+UBE2Q2 complex activates RNF207 [SIGNOR; PMID 34199813]
63. UBA52+UBE2R2 complex activates RNF207 [SIGNOR; PMID 34199813]
64. UBA52+UBE2S complex activates RNF207 [SIGNOR; PMID 34199813]
65. UBA52+UBE2T complex activates RNF207 [SIGNOR; PMID 34199813]
66. UBA52+UBE2U complex activates RNF207 [SIGNOR; PMID 34199813]
67. UBA52+UBE2V1 complex activates RNF207 [SIGNOR; PMID 34199813]
68. UBA52+UBE2V2 complex activates RNF207 [SIGNOR; PMID 34199813]
69. UBA52+UBE2W complex activates RNF207 [SIGNOR; PMID 34199813]
70. UBA52+UBE2Z complex activates RNF207 [SIGNOR; PMID 34199813]
71. UBB+UBE2A complex activates RNF207 [SIGNOR; PMID 34199813]
72. UBB+UBE2B complex activates RNF207 [SIGNOR; PMID 34199813]
73. UBB+UBE2C complex activates RNF207 [SIGNOR; PMID 34199813]
74. UBB+UBE2D1 complex activates RNF207 [SIGNOR; PMID 34199813]
75. UBB+UBE2D2 complex activates RNF207 [SIGNOR; PMID 34199813]
76. UBB+UBE2D3 complex activates RNF207 [SIGNOR; PMID 34199813]
77. UBB+UBE2D4 complex activates RNF207 [SIGNOR; PMID 34199813]
78. UBB+UBE2E1 complex activates RNF207 [SIGNOR; PMID 34199813]
79. UBB+UBE2E2 complex activates RNF207 [SIGNOR; PMID 34199813]
80. UBB+UBE2E3 complex activates RNF207 [SIGNOR; PMID 34199813]
81. UBB+UBE2G1 complex activates RNF207 [SIGNOR; PMID 34199813]
82. UBB+UBE2G2 complex activates RNF207 [SIGNOR; PMID 34199813]
83. UBB+UBE2H complex activates RNF207 [SIGNOR; PMID 34199813]
84. UBB+UBE2I complex activates RNF207 [SIGNOR; PMID 34199813]
85. UBB+UBE2J1 complex activates RNF207 [SIGNOR; PMID 34199813]
86. UBB+UBE2J2 complex activates RNF207 [SIGNOR; PMID 34199813]
87. UBB+UBE2K complex activates RNF207 [SIGNOR; PMID 34199813]
88. UBB+UBE2L3 complex activates RNF207 [SIGNOR; PMID 34199813]
89. UBB+UBE2L5 complex activates RNF207 [SIGNOR; PMID 34199813]
90. UBB+UBE2L6 complex activates RNF207 [SIGNOR; PMID 34199813]
91. UBB+UBE2M complex activates RNF207 [SIGNOR; PMID 34199813]
92. UBB+UBE2N complex activates RNF207 [SIGNOR; PMID 34199813]
93. UBB+UBE2NL complex activates RNF207 [SIGNOR; PMID 34199813]
94. UBB+UBE2Q1 complex activates RNF207 [SIGNOR; PMID 34199813]
95. UBB+UBE2Q2 complex activates RNF207 [SIGNOR; PMID 34199813]
96. UBB+UBE2R2 complex activates RNF207 [SIGNOR; PMID 34199813]
97. UBB+UBE2S complex activates RNF207 [SIGNOR; PMID 34199813]
98. UBB+UBE2T complex activates RNF207 [SIGNOR; PMID 34199813]
99. UBB+UBE2U complex activates RNF207 [SIGNOR; PMID 34199813]
100. UBB+UBE2V1 complex activates RNF207 [SIGNOR; PMID 34199813]
101. UBB+UBE2V2 complex activates RNF207 [SIGNOR; PMID 34199813]
102. UBB+UBE2W complex activates RNF207 [SIGNOR; PMID 34199813]
103. UBB+UBE2Z complex activates RNF207 [SIGNOR; PMID 34199813]
104. UBC+UBE2A complex activates RNF207 [SIGNOR; PMID 34199813]
105. UBC+UBE2B complex activates RNF207 [SIGNOR; PMID 34199813]
106. UBC+UBE2C complex activates RNF207 [SIGNOR; PMID 34199813]
107. UBC+UBE2D1 complex activates RNF207 [SIGNOR; PMID 34199813]
108. UBC+UBE2D2 complex activates RNF207 [SIGNOR; PMID 34199813]
109. UBC+UBE2D3 complex activates RNF207 [SIGNOR; PMID 34199813]
110. UBC+UBE2D4 complex activates RNF207 [SIGNOR; PMID 34199813]
111. UBC+UBE2E1 complex activates RNF207 [SIGNOR; PMID 34199813]
112. UBC+UBE2E2 complex activates RNF207 [SIGNOR; PMID 34199813]
113. UBC+UBE2E3 complex activates RNF207 [SIGNOR; PMID 34199813]
114. UBC+UBE2G1 complex activates RNF207 [SIGNOR; PMID 34199813]
115. UBC+UBE2G2 complex activates RNF207 [SIGNOR; PMID 34199813]
116. UBC+UBE2H complex activates RNF207 [SIGNOR; PMID 34199813]
117. UBC+UBE2I complex activates RNF207 [SIGNOR; PMID 34199813]
118. UBC+UBE2J1 complex activates RNF207 [SIGNOR; PMID 34199813]
119. UBC+UBE2J2 complex activates RNF207 [SIGNOR; PMID 34199813]
120. UBC+UBE2K complex activates RNF207 [SIGNOR; PMID 34199813]
121. UBC+UBE2L3 complex activates RNF207 [SIGNOR; PMID 34199813]
122. UBC+UBE2L5 complex activates RNF207 [SIGNOR; PMID 34199813]
123. UBC+UBE2L6 complex activates RNF207 [SIGNOR; PMID 34199813]
124. UBC+UBE2M complex activates RNF207 [SIGNOR; PMID 34199813]
125. UBC+UBE2N complex activates RNF207 [SIGNOR; PMID 34199813]
126. UBC+UBE2NL complex activates RNF207 [SIGNOR; PMID 34199813]
127. UBC+UBE2Q1 complex activates RNF207 [SIGNOR; PMID 34199813]
128. UBC+UBE2Q2 complex activates RNF207 [SIGNOR; PMID 34199813]
129. UBC+UBE2R2 complex activates RNF207 [SIGNOR; PMID 34199813]
130. UBC+UBE2S complex activates RNF207 [SIGNOR; PMID 34199813]
131. UBC+UBE2T complex activates RNF207 [SIGNOR; PMID 34199813]
132. UBC+UBE2U complex activates RNF207 [SIGNOR; PMID 34199813]
133. UBC+UBE2V1 complex activates RNF207 [SIGNOR; PMID 34199813]
134. UBC+UBE2V2 complex activates RNF207 [SIGNOR; PMID 34199813]
135. UBC+UBE2W complex activates RNF207 [SIGNOR; PMID 34199813]
136. UBC+UBE2Z complex activates RNF207 [SIGNOR; PMID 34199813]
137. SMARCA4 (SWI/SNF-related matrix-associated actin-dependent regulator of chromatin subfamily A member 4) regulates transcription of RNF207 [PAZAR; PMID 19505939]

Intercellular roles and location: intracellular